Open-tautomer-2-hydroxyflavanones (cpd36385) in ModelSEED biochemistry

formula C15H6O5R6, charge 0; SMILES *c1c(*)c(*)c(C(=O)C(*)C(=O)c2c(O)cc(O)cc2O)c(*)c1*

Synonyms: a 1-(2-hydroxyphenyl)-3-phenyl-1,3-propandione; a 2'-hydroxy-beta-oxodihydrochalcone; an open circular tautomer of a 2-hydroxyflavanone

MetaCyc Open-tautomer-2-hydroxyflavanones

Formed in:
- 2-Hydroxyflavanones <=> Open-tautomer-2-hydroxyflavanones (rxn47644)
Consumed in:
- UDP-glucose + Open-tautomer-2-hydroxyflavanones <=> UDP + H+ + 3-C-gluc-tautomer-2-hydroxyflavanones (rxn42457)